S-Adenosyl-L-methionine + DNA adenine <=> S-Adenosyl-L-homocysteine + DNA 6-methylaminopurine
KEGG reaction R02961

## Equation
S-Adenosyl-L-methionine + DNA adenine <=> S-Adenosyl-L-homocysteine + DNA 6-methylaminopurine

## Compounds
* S-Adenosyl-L-methionine (C00019, C15H22N6O5S)
* S-Adenosyl-L-homocysteine (C00021, C14H20N6O5S)
* DNA adenine (C00821, C10H14N5O6P(C5H8O5PR)n(C5H8O5PR)n)
* DNA 6-methylaminopurine (C03391, C11H16N5O6P(C5H8O5PR)n(C5H8O5PR)n)

## Substrate-product pairs
* S-Adenosyl-L-methionine / S-Adenosyl-L-homocysteine (RC00003)
* DNA adenine / DNA 6-methylaminopurine (RC00335)

## Enzymes
* site-specific DNA-methyltransferase (adenine-specific) (EC 2.1.1.72)

## Comment
* restriction-modification system

## Cross-references
* RHEA: 15200
